fluorexon
Mus musculus, Comparative Toxicogenomics Database, MeSH C007740

Interactions in context:
- ABCB1A protein results in increased secretion of fluorexon (PMID 12235267)
- Amiodarone inhibits the reaction [ABCB1A protein results in increased secretion of fluorexon] (PMID 12235267)
- Clotrimazole inhibits the reaction [ABCB1A protein results in increased secretion of fluorexon] (PMID 12235267)
- Cyclosporine inhibits the reaction [ABCB1A protein results in increased secretion of fluorexon] (PMID 12235267)
- Ketoconazole inhibits the reaction [ABCB1A protein results in increased secretion of fluorexon] (PMID 12235267)
- Miconazole inhibits the reaction [ABCB1A protein results in increased secretion of fluorexon] (PMID 12235267)
- Reserpine inhibits the reaction [ABCB1A protein results in increased secretion of fluorexon] (PMID 12235267)
- Troleandomycin inhibits the reaction [ABCB1A protein results in increased secretion of fluorexon] (PMID 12235267)
- ABCC1 protein results in increased export of fluorexon (PMID 26454883)

Effects on cell and tissue processes:
- [saikosaponin D results in increased export across plasma membrane] which results in increased secretion of fluorexon, in Neocortex, Neurons, Cells, Cultured (PMID 30458186)
- [Arsenic affects regulation of mitochondrial membrane permeability] which results in increased uptake of fluorexon, in Hepatocytes, Cells, Cultured, Mitochondria (PMID 36117518)
